(2E)-geraniol + acetyl-CoA = (2E)-geranyl acetate + CoA
Rhea reaction RHEA:64624

Left side:
- (2E)-geraniol [geraniol]: CHEBI:17447; formula C10H18O, charge 0; SMILES CC(C)=CCC/C(C)=C/CO
- acetyl-CoA [acetyl-CoA(4−)]: CHEBI:57288; formula C23H34N7O17P3S, charge -4; SMILES CC(=O)SCCNC(=O)CCNC(=O)[C@H](O)C(C)(C)COP(=O)([O-])OP(=O)([O-])OC[C@H]1O[C@@H](n2cnc3c(N)ncnc32)[C@H](O)[C@@H]1OP(=O)([O-])[O-]
Right side:
- (2E)-geranyl acetate [geranyl acetate]: CHEBI:5331; formula C12H20O2, charge 0; SMILES CC(=O)OC/C=C(\C)CCC=C(C)C
- CoA [coenzyme A(4−)]: CHEBI:57287; formula C21H32N7O16P3S, charge -4; SMILES CC(C)(COP(=O)([O-])OP(=O)([O-])OC[C@H]1O[C@@H](n2cnc3c(N)ncnc32)[C@H](O)[C@@H]1OP(=O)([O-])[O-])[C@@H](O)C(=O)NCCC(=O)NCCS
Reaction SMILES (left to right): CC(C)=CCC/C(C)=C/CO.CC(=O)SCCNC(=O)CCNC(=O)[C@H](O)C(C)(C)COP(=O)([O-])OP(=O)([O-])OC[C@H]1O[C@@H](N2C=NC3=C2N=CN=C3N)[C@H](O)[C@@H]1OP(=O)([O-])[O-]>>CC(=O)OC/C=C(\C)CCC=C(C)C.CC(C)(COP(=O)([O-])OP(=O)([O-])OC[C@H]1O[C@@H](N2C=NC3=C2N=CN=C3N)[C@H](O)[C@@H]1OP(=O)([O-])[O-])[C@@H](O)C(=O)NCCC(=O)NCCS
Status: approved, chemically balanced.
Gene Ontology function: GO:0004026 alcohol O-acetyltransferase activity
Cross-references: MetaCyc RXN-9192
Specific form of: an aliphatic alcohol + acetyl-CoA = an acetyl ester + CoA (RHEA:17229)

Enzymes curated in Swiss-Prot (2 proteins, 1 organisms):
- Petunia hybrida (Petunia): CFAT, Coniferyl alcohol acyltransferase (A1XWY7; physiological direction left-to-right; experimental; PMID:17241449); BEBT1, Benzyl alcohol O-benzoyltransferase (Q6E593; physiological direction left-to-right; experimental; PMID:15286288)

Literature: PMID:15286288, PMID:17241449
